iSbBS512_1146: Threonine and Lysine Metabolism
Organism: Shigella boydii CDC 3083-94
19 reactions and 19 genes.

reaction | equation | compartment | EC | gene rule | PMID
Aspartate kinase | L-Aspartate + ATP <-> 4-Phospho-L-aspartate + ADP | cytosol | 2.7.2.4 | thrA [SbBS512_E0002] or metL [SbBS512_E4426] or lysC [SbBS512_E4529] | -
Aspartate-semialdehyde dehydrogenase | L-Aspartate 4-semialdehyde + NADP+ + Phosphate <-> 4-Phospho-L-aspartate + H+ + NADPH | cytosol | 1.2.1.11 | asd [SbBS512_E3891] | -
L-allo-threonine dehydrogenase | L-Allo-threonine + NADP+ <-> L-2-Amino-3-oxobutanoate + H+ + NADPH | cytosol | 1.1.1.381 | SbBS512_E1701 | -
L-2-amino-3-oxobutanoate decarboxylation (spontaneous) | L-2-Amino-3-oxobutanoate + H+ -> Aminoacetone + CO2 | cytosol | 1.1.1.381 | none (spontaneous) | -
Aminopropanol dehydrogenase reversible | Aminoacetone + H+ + NADH <-> 1-Aminopropan-2-ol + NAD+ | cytosol | 2.3.1.37, 1.1.1.75 | gldA [SbBS512_E4432] | -
Homoserine dehydrogenase (NADPH) | L-Homoserine + NADP+ <-> L-Aspartate 4-semialdehyde + H+ + NADPH | cytosol | 1.1.1.3 | metL [SbBS512_E4426] or thrA [SbBS512_E0002] | -
Dihydrodipicolinate synthase | L-Aspartate 4-semialdehyde + Pyruvate -> 2,3-Dihydrodipicolinate + 2 H2O + H+ | cytosol | - | dapA [SbBS512_E2850] | -
Dihydrodipicolinate reductase (NADPH) | 2,3-Dihydrodipicolinate + H+ + NADPH -> NADP+ + 2,3,4,5-Tetrahydrodipicolinate | cytosol | 1.3.1.26 | dapB [SbBS512_E0035] | -
Tetrahydrodipicolinate succinylase | H2O + Succinyl-CoA + 2,3,4,5-Tetrahydrodipicolinate -> CoA + N-Succinyl-2-L-amino-6-oxoheptanedioate | cytosol | 2.3.1.117 | dapD [SbBS512_E0158] | -
Succinyldiaminopimelate transaminase | 2-Oxoglutarate + N-Succinyl-LL-2,6-diaminoheptanedioate <-> L-Glutamate + N-Succinyl-2-L-amino-6-oxoheptanedioate | cytosol | 2.6.1.17 | argD [SbBS512_E3735] | -
Homoserine kinase | ATP + L-Homoserine -> ADP + H+ + O-Phospho-L-homoserine | cytosol | 2.7.1.39 | thrB [SbBS512_E0003] | -
Threonine synthase | H2O + O-Phospho-L-homoserine -> Phosphate + L-Threonine | cytosol | 4.2.3.1 | thrC [SbBS512_E0004] | -
Threonine aldolase | L-Threonine -> Acetaldehyde + Glycine | cytosol | 4.1.2.5, 4.1.2.48 | glyA [SbBS512_E2916] or ltaE [SbBS512_E2461] | -
Phospho-L-threonine phosphatase (periplasmic) | H2O + L-Threonine O-3-phosphate -> Phosphate + L-Threonine | periplasm | 3.1.3 | aphA [SbBS512_E4569] | -
Succinyl-diaminopimelate desuccinylase | H2O + N-Succinyl-LL-2,6-diaminoheptanedioate -> LL-2,6-Diaminoheptanedioate + Succinate | cytosol | 3.5.1.18 | dapE [SbBS512_E2843] | -
Diaminopimelate epimerase | LL-2,6-Diaminoheptanedioate <-> Meso-2,6-Diaminoheptanedioate | cytosol | 5.1.1.7 | dapF [SbBS512_E4269] | -
Diaminopimelate decarboxylase | Meso-2,6-Diaminoheptanedioate + H+ -> CO2 + L-Lysine | cytosol | 4.1.1.20 | lysA [SbBS512_E3024] | -
Lysine decarboxylase | H+ + L-Lysine -> 1,5-Diaminopentane + CO2 | cytosol | 4.1.1.18 | ldcC1 [SbBS512_E0179] | -
L-allo-Threonine Aldolase | L-Allo-threonine -> Acetaldehyde + Glycine | cytosol | - | glyA [SbBS512_E2916] or ltaE [SbBS512_E2461] | -